Relations of Homo sapiens SGO1 in Comparative Toxicogenomics Database, through Pathway Commons
Pathway Commons computed the links between genes from records about chemicals. Many just mean that two genes share a chemical or a treatment in the cited papers.

SGO1 has its expression controlled by NOG [PMID 27188386]; PPARA [PMID 19710929].
SGO1 is affected by 17beta-estradiol [PMID 19167446, 25210133]; 2,2',4,4',5,5'-hexachlorobiphenyl [PMID 23146750]; 2,2',4,4'-Tetrabromodiphenyl ether [PMID 23146750]; 2,3,7,8-tetrachlorodibenzodioxine [PMID 21802500, 33387578]; 2-methylcholine [PMID 21179406]; 2-palmitoylglycerol [PMID 37199045]; CGP 52608 [PMID 28238834]; Dasatinib [PMID 20579391]; Enterolactone [PMID 19167446]; FR900359 [PMID 37730182]; N-Nitrosopyrrolidine [PMID 32234424]; Resveratrol [PMID 19167446]; acrylamide [PMID 32763439]; all-trans-retinoic acid [PMID 33167477]; benzo[a]pyrene [PMID 21802500]; bisphenol A [PMID 23146750, 32145629]; calcitriol [PMID 21592394]; coumestrol [PMID 19167446]; dorsomorphin [PMID 27188386]; ethyl methanesulfonate [PMID 23649840]; lucanthone [PMID 21148553]; methyl methanesulfonate [PMID 23649840]; methylarsonous acid [PMID 24625837]; paracetamol [PMID 22230336]; perfluorooctanoic acid [PMID 23146750].
SGO1 is affected by phenylmercury acetate [PMID 26272509, 27188386]; pirinixic acid [PMID 19710929]; propanal [PMID 26079696]; silicon dioxide [PMID 25895662]; sodium arsenite [PMID 29301061]; sunitinib [PMID 31533062]; testosterone [PMID 21592394]; troglitazone [PMID 19140230]; valproic acid [PMID 28001369].
SGO1 is in a complex with RORA.